MNXR180233: TR_met647_c_p

Reaction: 1-18:2-2-16:1-monogalactosyldiacylglycerol [side 1] = 1-18:2-2-16:1-monogalactosyldiacylglycerol [side 2]
Mass and charge balanced. Transport between compartments.
Compounds:
- 1-18:2-2-16:1-monogalactosyldiacylglycerol (MNXM6593; metacycM:CPD-8075), C43H76O10, charge 0, SMILES CCCCC/C=C\C/C=C/CCCCCCCC(=O)OC[C@H](CO[C@@H]1O[C@H](CO)[C@H](O)[C@H](O)[C@H]1O)OC(=O)CCCCC/C=C\CCCCCCCC

The same reaction in each source database:
- ModelSEED rxn32925 (TR_met647_c_p): 1-(9Z,12Z-octadecadienoyl)-2-(7Z-hexadecenoyl)-3-O-beta-D-galactosyl-sn-glycerol [inside] = 1-(9Z,12Z-octadecadienoyl)-2-(7Z-hexadecenoyl)-3-O-beta-D-galactosyl-sn-glycerol [outside]
- ModelSEED rxn32926 (TR_met647_c_r): 1-(9Z,12Z-octadecadienoyl)-2-(7Z-hexadecenoyl)-3-O-beta-D-galactosyl-sn-glycerol [inside] = 1-(9Z,12Z-octadecadienoyl)-2-(7Z-hexadecenoyl)-3-O-beta-D-galactosyl-sn-glycerol [outside]
